SMG9 (Homo sapiens): relations recorded in Comparative Toxicogenomics Database

SMG9 is affected by 4,4'-sulfonyldiphenol [PMID 31601247]; FR900359 [PMID 37730182]; N(alpha)-methyl-L-tryptophan [PMID 31054353]; N-methyl-4-phenylpyridinium [PMID 24810058]; aristolochic acid A [PMID 33212167]; arsenite(3-) [PMID 23974009]; benzo[a]pyrene [PMID 27901495]; bisphenol A [PMID 29275510]; caffeine [PMID 35688186]; cisplatin [PMID 27392435]; coumarin [PMID 35688186]; doxorubicin [PMID 29803840]; fulvestrant [PMID 31601247]; leflunomide [PMID 28988120]; methyl methanesulfonate [PMID 23649840]; methylparaben [PMID 31745603]; quercetin [PMID 21632981]; sodium arsenite [PMID 30528433]; trichostatin A [PMID 28542535]; urethane [PMID 28818685]; valproic acid [PMID 25979313, 28001369].